EC 2.7.11.23: [RNA-polymerase]-subunit kinase

Reaction catalysed:
- [DNA-directed RNA polymerase] + ATP = phospho-[DNA-directed RNA polymerase] + ADP + H(+)
Other names: CTD kinase
Comments:
- Appears to be distinct from other protein phosphokinases.
- Brings about multiple phosphorylation of the unique C-terminal repeat domain of the largest subunit of eukaryotic EC 2.7.7.6.
- Does not phosphorylate casein, phosvitin or histone.
- Formerly EC 2.7.1.141.
Class: Transferases (EC 2.-.-.-) > Transferring phosphorus-containing groups (EC 2.7.-.-) > Protein-serine/threonine kinases (EC 2.7.11.-)
Rhea reactions: [DNA-directed RNA polymerase] + ATP = phospho-[DNA-directed RNA polymerase] + ADP + H(+) (RHEA:10216)
Cofactors recorded on its proteins: Mg(2+) (46)

Swiss-Prot proteins (163 in 71 organisms):
- Aedes aegypti (Yellowfever mosquito) (Culex aegypti): Cdk8 (Q17IE8)
- Ailuropoda melanoleuca (Giant panda): CDK12 (D2H526)
- Antirrhinum majus (Garden snapdragon): CDC2A (Q38772), CDC2B (Q38773), CDC2C (Q38774), CDC2D (Q38775)
- Arabidopsis thaliana (Mouse-ear cress): CDKA-1 (P24100), CDKC-1 (Q9LFT8), CDKC-2 (Q8W4P1), CDKD-1 (Q9C9U2), CDKD-2 (Q9C9M7), CDKD-3 (Q9LMT0), CDKE-1 (Q84TI6), CDKF-1 (O80345), CDKB1-1 (P25859), CDKB1-2 (Q2V419), CDKB2-1 (Q8LF80), CDKB2-2 (Q8LG64)
- Aspergillus clavatus (strain ATCC 1007 / CBS 513.65 / DSM 816 / NCTC 3887 / NRRL 1 / QM 1276 / 107): ssn3 (A1CL96)
- Aspergillus fischeri (strain ATCC 1020 / DSM 3700 / CBS 544.65 / FGSC A1164 / JCM 1740 / NRRL 181 / WB 181) (Neosartorya fischeri): ssn3 (A1D624)
- Aspergillus fumigatus (strain ATCC MYA-4609 / CBS 101355 / FGSC A1100 / Af293) (Neosartorya fumigata): bur1 (Q4WTN5), ssn3 (Q4WYR6)
- Aspergillus nidulans (strain FGSC A4 / ATCC 38163 / CBS 112.46 / NRRL 194 / M139) (Emericella nidulans): ptkA (Q96VK3), ssn3 (Q5BAE1)
- Aspergillus niger (strain ATCC MYA-4892 / CBS 513.88 / FGSC A1513): ssn3 (A2QU77)
- Aspergillus oryzae (strain ATCC 42149 / RIB 40) (Yellow koji mold): ssn3 (Q2UC58)
- Aspergillus terreus (strain NIH 2624 / FGSC A1156): ssn3 (Q0CQK1)
- Bos taurus (Bovine): CDK12 (E1BB50), CDK13 (E1BB52), CDK1 (P48734), CDK9 (Q5EAB2)
- Caenorhabditis briggsae: cdk-1 (A8XA58), cdk-8 (P0C661)
- Caenorhabditis elegans: cdk-12 (P46551), cdk-1 (P34556), cdk-7 (G5EFV5), cdk-8 (P90866), cdk-9 (Q9TVL3)
- Candida albicans (strain SC5314 / ATCC MYA-2876) (Yeast): CRK1 (Q9Y7W4), SSN3 (Q5AHK2)
- Candida glabrata (strain ATCC 2001 / BCRC 20586 / JCM 3761 / NBRC 0622 / NRRL Y-65 / CBS 138) (Yeast) (Nakaseomyces glabratus): BUR1 (Q6FQ83), SSN3 (Q6FKC6)
- Carassius auratus (Goldfish): cdk1 (P51958), cdk7 (P51953)
- Chaetomium globosum (strain ATCC 6205 / CBS 148.51 / DSM 1962 / NBRC 6347 / NRRL 1970) (Soil fungus): SSN3 (Q2GYV9)
- Coccidioides immitis (strain RS) (Valley fever fungus): SSN3 (Q1EBK0)
- Crithidia fasciculata: CRK2 (Q01917)
- Cryptococcus deneoformans (strain B-3501A) (Cryptococcus neoformans var. neoformans serotype D): SSN3 (P0CS77)
- Cryptococcus deneoformans (strain JEC21 / ATCC MYA-565) (Cryptococcus neoformans var. neoformans serotype D): SSN3 (P0CS76)
- Danio rerio (Zebrafish) (Brachydanio rerio): cdk8 (Q8JH47), cdk9 (Q7SXE8)
- Debaryomyces hansenii (strain ATCC 36239 / CBS 767 / BCRC 21394 / JCM 1990 / NBRC 0083 / IGC 2968) (Yeast) (Torulaspora hansenii): BUR1 (Q6BV06), SSN3 (Q6BM25)
- Dictyostelium discoideum (Social amoeba): cdk1 (P34112), cdk7 (P54685), cdk8 (Q95YH0)
- Drosophila melanogaster (Fruit fly): Cdk12 (Q9VP22), Cdk1 (P23572), Cdk2 (P23573), Cdk8 (Q9VT57)
- Encephalitozoon cuniculi (strain GB-M1) (Microsporidian parasite): CTK1 (Q8SQW2), KIN28 (Q8SW92)
- Eremothecium gossypii (strain ATCC 10895 / CBS 109.51 / FGSC 9923 / NRRL Y-1056) (Yeast) (Ashbya gossypii): BUR1 (Q75D46), SSN3 (Q751F5)
- Gallus gallus (Chicken): CDK1 (P13863), CDK9 (Q5ZKN1)
- Gibberella moniliformis (Maize ear and stalk rot fungus) (Fusarium verticillioides): SSN3 (Q4FCZ5)
- Gibberella zeae (strain ATCC MYA-4620 / CBS 123657 / FGSC 9075 / NRRL 31084 / PH-1) (Wheat head blight fungus) (Fusarium graminearum): BUR1 (Q4I5U9)
- Homo sapiens (Human): CDK11A (Q9UQ88), CDK11B (P21127), CDK12 (Q9NYV4), CDK13 (Q14004), CDK1 (P06493), CDK7 (P50613), CDK8 (P49336), CDK9 (P50750), DYRK1A (Q13627)
- Kluyveromyces lactis (strain ATCC 8585 / CBS 2359 / DSM 70799 / NBRC 1267 / NRRL Y-1140 / WM37) (Yeast) (Candida sphaerica): BUR1 (Q6CRA9), SSN3 (Q6CR51)
- Leishmania mexicana: CRK1 (Q06309)
- Medicago sativa (Alfalfa): CDC2A (P24923)
- Mus musculus (Mouse): Cdk11b (P24788), Cdk12 (Q14AX6), Cdk13 (Q69ZA1), Cdk1 (P11440), Cdk7 (Q03147), Cdk8 (Q8R3L8), Cdk9 (Q99J95), Dyrk1a (Q61214)
- Mycosarcoma maydis (Corn smut fungus) (Ustilago maydis): SSN3 (Q4P9T2)
- Neurospora crassa (strain ATCC 24698 / 74-OR23-1A / CBS 708.71 / DSM 1257 / FGSC 987): stk-1 (Q871M9)
- Oryctolagus cuniculus (Rabbit): DYRK1A (P85051)
- Oryza sativa subsp. indica (Rice): CDKD-1 (A2Y4B6), CDKF-1 (A2YCH5), CDKG-1 (A2X6X1), CDKG-2 (A2XUW1)
- Oryza sativa subsp. japonica (Rice): CDKA-1 (P29618), CDKA-2 (P29619), CDKC-1 (Q6I5Y0), CDKC-2 (Q5JK68), CDKC-1 (Q6ZAG3), CDKD-1 (P29620), CDKE-1 (Q336M2), CDKF-1 (Q5Z754), CDKF-2 (Q2QSL4), CDKF-3 (Q84SN3), CDKF-4 (Q6Z8C8), CDKG-1 (Q6K5F8), CDKG-2 (Q7XUF4), CDKB1-1 (Q8L4P8), CDKB2-1 (Q0J4I1)
- Oryzias curvinotus (Hynann ricefish) (Aplocheilus curvinotus): cdk1 (Q9DGA5)
- Oryzias javanicus (Javanese ricefish) (Aplocheilus javanicus): cdk1 (Q9DGA2)
- Oryzias latipes (Japanese rice fish) (Japanese killifish): cdk1 (Q9DGD3)
- Oryzias luzonensis (Luzon ricefish): cdk1 (Q9DG98)
- Oxybasis rubra (Red goosefoot) (Chenopodium rubrum): CDC2 (P93101)
- Parastagonospora nodorum (strain SN15 / ATCC MYA-4574 / FGSC 10173) (Glume blotch fungus) (Phaeosphaeria nodorum): SSN3 (Q0TWJ7)
- Petunia hybrida (Petunia): CDC2 (P43290)
- Pisum sativum (Garden pea) (Lathyrus oleraceus): CDC2 (P19026), P28567
- Plasmodium berghei (strain Anka): CRK2 (Q4Z6R1)
- Plasmodium chabaudi chabaudi: CRK2 (Q4Y4B1)
- Plasmodium falciparum (isolate 3D7): CRK2 (P61075)
- Plasmodium falciparum (isolate K1 / Thailand): CRK2 (Q07785)
- Plasmodium knowlesi (strain H): CRK2 (O96821)
- Plasmodium vivax: CRK2 (Q9XZD6)
- Plasmodium yoelii yoelii: CRK2 (Q7RM49)
- Pongo abelii (Sumatran orangutan) (Pongo pygmaeus abelii): CDK1 (Q5RCH1)
- Pyricularia oryzae (strain 70-15 / ATCC MYA-4617 / FGSC 8958) (Rice blast fungus) (Magnaporthe oryzae): SSN3 (A4QXX4)
- Rana dybowskii (Dybovsky's frog) (Korean brown frog): CDK1 (Q9W739)
- Rattus norvegicus (Rat): Cdk11b (P46892), Cdk12 (Q3MJK5), Cdk1 (P39951), Cdk7 (P51952), Cdk9 (Q641Z4), Dyrk1a (Q63470)
- Saccharomyces cerevisiae (strain ATCC 204508 / S288c) (Baker's yeast): SGV1 (P23293), CTK1 (Q03957), KIN28 (P06242), SSN3 (P39073)
- Scheffersomyces stipitis (strain ATCC 58785 / CBS 6054 / NBRC 10063 / NRRL Y-11545) (Yeast) (Pichia stipitis): SSN3 (A3LUB9)
- Schizosaccharomyces pombe (strain 972 / ATCC 24843) (Fission yeast): cdk9 (Q96WV9), crk1 (Q12126), lsk1 (O14098), srb10 (O13958)
- Theileria annulata: CRK2 (Q26671)
- Theileria parva (East coast fever infection agent): CRK2 (Q27032)
- Vigna aconitifolia (Moth bean) (Phaseolus aconitifolius): CDC2 (Q41639)
- Vigna unguiculata (Cowpea): CDC2 (P52389)
- Xenopus laevis (African clawed frog): cdk1-a (P35567), cdk1-b (P24033), cdk7 (P20911), cdk8 (Q66KH9), cdk9-a (Q4V862), cdk9-b (Q7ZX42), dyrk1a (Q2TAE3)
- Xenopus tropicalis (Western clawed frog) (Silurana tropicalis): cdk12 (B5DE93), cdk8 (Q6P3N6), cdk9 (Q6GLD8), dyrk1a (Q0IJ08)
- Yarrowia lipolytica (strain CLIB 122 / E 150) (Yeast) (Candida lipolytica): BUR1 (Q6C842), SSN3 (Q6CCB0)
- Zea mays (Maize): CDC2 (P23111)
